Imp3: innate immunity interactions
Curated in InnateDB. Organism: Mus musculus.

- Complex of 291 interactors (physical association; G3bp1 rna, Mug1 rna, Sepsecs rna, Kif24 rna, Rtn3 rna, Tmem210 rna, Bpifb5 rna, Bcas1 rna, Mamld1 rna, 4933411K16Rik rna, Mfge8 rna, Tead3 rna, Cope rna, P4htm rna, Dnttip1 rna, Rab11fip2 rna, Dnajc10 rna, Src rna, Fbxo28 rna, Fstl4 rna, Mrpl15 rna, Zc3h10 rna, Mob3b rna, Mt4 rna, Bdkrb1 rna, Hmox1 rna, 6030452D12Rik rna, Ubr3 rna, Ikbke rna, Ctnna1 rna, Dcaf7 rna, Kndc1 rna, Camk1g rna, Dcaf5 rna, Hira rna, Ranbp2 rna, Kpnb1 rna, Mink1 rna, BC025446 rna, 1700019G17Rik rna, Ddx17 rna, Taar9 rna, Pgf rna, Mapk8ip2 rna, Rps2 rna, Slc25a4 rna, Chid1 rna, Slc25a1 rna, Pycrl rna, Tmprss3 rna, Gm6460 rna, Draxin rna, Tnxb rna, Fus rna, Rangap1 rna, Stk17b rna, Gtpbp6 rna, Fgfr4 rna, Miox rna, 2310061C15Rik rna, Tnrc6c rna, Nlrc5 rna, Epn1 rna, Dlst rna, Neu1 rna, Asb13 rna, Rere rna, Luc7l2 rna, Srsf1 rna, Ccnc rna, Ebf4 rna, Chd4 rna, Mknk2 rna, Hadh rna, Scarf2 rna, 2310036O22Rik rna, Acsf2 rna, Cxcr4 rna, Ddi2 rna, Mtch2 rna, Zfp692 rna, Ifngr2 rna, March6 rna, Rundc3a rna, Snhg3 rna, Kpna2 rna, Sox15 rna, BC005537 rna, Hdac10 rna, Pcsk7 rna, Npm3 rna, Pfkl rna, Gabarap rna, Serpina10 rna, Ddx51 rna, Sdk2 rna, Csnk1g2 rna, Pi4ka rna, Rnf115 rna, Sumo3 rna, Gnpat rna, Masp2 rna, Tbrg4 rna, Vamp2 rna, Sdf2l1 rna, Alg9 rna, Cth rna, Parvg rna, Tssk5 rna, Sh3rf1 rna, Zranb2 rna, Sec24c rna, Recql5 rna, Psmd6 rna, Parl rna, Rsl24d1 rna, Rnf5 rna, Mdn1 rna, Rab4b rna, Rexo1 rna, Thumpd3 rna, Atp13a2 rna, Pou2af1 rna, Timm23 rna, Chd3 rna, Tmbim6 rna, Ifrd2 rna, Srsf5 rna, Gnas rna, Smg5 rna, Hnrnpab rna, Mal rna, Pex19 rna, Srpr rna, Rnf4 rna, Olfr1163 rna, Traf2 rna, Bap1 rna, Aspa rna, Shisa5 rna, Acaca rna, Ddx50 rna, Olfr684 rna, Rbx1 rna, Coq6 rna, Dtnb rna, Eif4g1 rna, Morc2a rna, Opn5 rna, Anapc2 rna, Lrrc33 rna, Rabggtb rna, Pdia6 rna, Tcf3 rna, Glt8d1 rna, Wdr61 rna, Inhbb rna, Adnp2 rna, Ilf3 rna, Ubp1 rna, Ranbp3 rna, R3hdm1 rna, Mcm7 rna, Xrn2 rna, Hiat1 rna, Mcm4 rna, Pa2g4 rna, P2rx4 rna, Dand5 rna, Slc29a1 rna, Elovl1 rna, Ccna2 rna, Rbm38 rna, Dtymk rna, Appbp2 rna, ORF61 rna, Mef2d rna, Mkrn1 rna, Tkt rna, Ddx49 rna, Dgkz rna, Amy1 rna, Nat10 rna, Ankzf1 rna, Cabin1 rna, Ptp4a2 rna, Lactb2 rna, Pml rna, Imp3 rna, Polr2d rna, Bst2 rna, Emd rna, 2010204K13Rik rna, D4Wsu53e rna, Lrrc71 rna, Rcl1 rna, Arhgap23 rna, Ahcy rna, Bhlhe40 rna, Cyb5r1 rna, Bag3 rna, Ivns1abp rna, Lphn1 rna, Ak2 rna, Spcs3 rna, Tug1 rna, Nedd8 rna, B4galt1 rna, Pitpnm2 rna, 2410001C21Rik rna, Actc1 rna, Rasal1 rna, Rnf123 rna, TDPOZ1 rna, 1300001I01Rik rna, Xrcc6bp1 rna, Rer1 rna, Cyb5b rna, Pcnp rna, Stmn1 rna, Nup62 rna, Gna11 rna, Ncapd2 rna, Dpp7 rna, Vipas39 rna, Arfgap1 rna, Cd72 rna, Mll2 rna, Klhdc2 rna, Mll3 rna, Rmnd1 rna, 2810008D09Rik rna, Wdr77 rna, Slc35c2 rna, Tlk2 rna, Pdcd6 rna, Irf3 rna, Rgl2 rna, Rrnad1 rna, Clk1 rna, BC005624 rna, Zcchc17 rna, Fermt3 rna, Dync1li1 rna, Ing4 rna, Ace rna, Mettl22 rna, Tef rna, Dnaja3 rna, Pafah1b3 rna, Pdcd11 rna, Atp2a1 rna, Sall1 rna, Ctsa rna, Atg4d rna, Rbm6 rna, Slc25a12 rna, Psmb7 rna, Dctn2 rna, Ino80 rna, Chtop rna, Fbxl3 rna, Bmi1 rna, Csnk1d rna, Arl1 rna, Clcn4-2 rna, Tuba3a rna, Oxct1 rna, Trim25 rna, Tbc1d23 rna, Pnp rna, Mbtd1 rna, Trim11 rna, Akt3 rna, Kif1c rna, Prpsap1 rna, Smap2 rna, Larp1 rna, Olfr456 rna, Supt4h1 rna, Spata2 rna, Uhrf1bp1l rna, Sae1 rna). rna immunoprecipitation, B cell, spleen, PMID 23553835
- Eed interacts with Imp3 (physical association). coimmunoprecipitation, stem cell, embryo, PMID 24457600; affinity chromatography technology, PMID 24457600